35 reactions in ModelSEED biochemistry, ordered through shared intermediates.

1. rxn01336 | Testosterone:NAD+ 17-oxidoreductase | NAD + Testosterone <=> NADH + H+ + Androstenedione | EC 1.1.1.239, 1.1.1.51, 1.1.1.63; dG'0 -0.4 +/- 1.7 kcal/mol (openTECR)
2. rxn23127 | androst-4-en-3,17-dione 1-dehydrogenase | Androstenedione + Acceptor <=> Androsta-1,4-diene-3,17-dione + Donor-H2 | EC 1.3.99.4
3. rxn16701 | androsta-1,4-diene-3,17-dione,NADH:oxygen oxidoreductase (9alpha-hydroxylating) | NADH + O2 + H+ + Androsta-1,4-diene-3,17-dione => H2O + NAD + 9alpha-Hydroxyandrosta-1,4-diene-3,17-dione | EC 1.14.13.142
4. rxn16723 | R09885 | 9alpha-Hydroxyandrosta-1,4-diene-3,17-dione <=> 3-Hydroxy-9,10-secoandrosta-1,3,5(10)-triene-9,17-dione
5. rxn16660 | 3-hydroxy-9,10-secoandrosta-1,3,5(10)-triene-9,17-dione,FMNH2:oxygen oxidoreductase | O2 + FMNH2 + 3-Hydroxy-9,10-secoandrosta-1,3,5(10)-triene-9,17-dione => H2O + FMN + 3,4-Dihydroxy-9,10-secoandrosta-1,3,5(10)-triene-9,17-dione | EC 1.14.14.12
6. rxn03152 | 3,4-Dihydroxy-9,10-secoandrosta-1,3,5(10)-triene-9,17-dione:oxygen 4,5-oxidoreductase (decyclizing) | O2 + 3,4-Dihydroxy-9,10-secoandrosta-1,3,5(10)-triene-9,17-dione => H+ + 3-Hydroxy-5,9,17-trioxo-4,5:9,10-disecoandrosta-1(10),2-dien-4-oate | EC 1.13.11.25
7. rxn16721 | 4,5:9,10-diseco-3-hydroxy-5,9,17-trioxoandrosta-1(10),2-diene-4-oate hydrolase ( (2Z,4Z)-2-hydroxyhexa-2,4-dienoate-forming) | H2O + 3-Hydroxy-5,9,17-trioxo-4,5:9,10-disecoandrosta-1(10),2-dien-4-oate => H+ + 3-[(3aS,4S,7aS)-7a-Methyl-1,5-dioxo-octahydro-1H-inden-4-yl]propanoate + (2Z,4Z)-2-Hydroxyhexa-2,4-dienoate | EC 3.7.1.17; dG'0 -12.6 +/- 0.6 kcal/mol (eQuilibrator)
8. rxn16807 | (2Z,4Z)-2-hydroxyhexa-2,4-dienoate hydro-lyase | H2O + (2Z,4Z)-2-Hydroxyhexa-2,4-dienoate <=> 4-Hydroxy-2-oxohexanoate | EC 4.2.1.132; dG'0 -4.4 +/- 0.5 kcal/mol (eQuilibrator)
9. rxn03610 | R05298 | Pyruvate + Propanal <=> 4-Hydroxy-2-oxohexanoate | EC 4.1.3.-, 4.1.3.39, 4.1.3.43; dG'0 -2.7 +/- 0.3 kcal/mol (eQuilibrator)
10. rxn01338 | Testosterone:NADP+ 17-oxidoreductase | NADP + Testosterone <=> NADPH + H+ + Androstenedione | EC 1.1.1.51, 1.1.1.64; dG'0 -0.4 +/- 1.5 kcal/mol (dGPredictor)
11. rxn22407 | 17beta-hydroxysteroid:NADP+ 17-oxidoreductase | NADP + Androstanedione <=> NADPH + H+ + Androstenedione | EC 1.3.1.-
12. rxn01793 | Androsterone:NAD+ oxidoreductase | NAD + Androsterone <=> NADH + H+ + Androstanedione | EC 1.1.1.209, 1.1.1.213, 1.1.1.50; dG'0 2.2 +/- 0.4 kcal/mol (eQuilibrator)
13. rxn48390 | 17beta-hydroxysteroid:NADP+ 17-oxidoreductase | Androstanedione + Acceptor <=> Androstenedione + Donor-H2
14. rxn01794 | Androsterone:NADP+ oxidoreductase | NADP + Androsterone <=> NADPH + H+ + Androstanedione | EC 1.1.1.209, 1.1.1.213, 1.1.1.50; dG'0 2.2 +/- 0.4 kcal/mol (eQuilibrator)
15. rxn09944 | propanal:NAD+ oxidoreductase (CoA-acylating) | NAD + CoA + Propanal <=> NADH + H+ + Propionyl-CoA | EC 1.2.1.-, 1.2.1.87
16. rxn47297 | unnamed reaction | Succinyl-CoA + Propionyl-CoA <=> CoA + 5-carboxy-2-methyl-3-oxopentanoyl-CoA
17. rxn45581 | unnamed reaction | Acetyl-CoA + 5-carboxy-2-methyl-3-oxopentanoyl-CoA <=> CoA + 7-carboxy-4-methyl-3,5-dioxoheptanoyl-CoA | dG'0 7.4 +/- 0.4 kcal/mol (eQuilibrator)
18. rxn42676 | unnamed reaction | NAD + (3R)-7-carboxy-3-hydroxy-4-methyl-5-oxoheptanoyl-CoA <=> NADH + H+ + 7-carboxy-4-methyl-3,5-dioxoheptanoyl-CoA | dG'0 6.3 +/- 0.3 kcal/mol (eQuilibrator)
19. rxn16865 | 3alpha-hydroxysteroid:NAD(P)+ oxidoreductase (A-specific) | Androsterone + NAD-P-OR-NOP <=> H+ + Androstanedione + NADH-P-OR-NOP | EC 1.1.1.209, 1.1.1.213
20. rxn16891 | beta-hydroxy steroid dehydrogenase | Testosterone + NAD-P-OR-NOP <=> H+ + Androstenedione + NADH-P-OR-NOP | EC 1.1.1.51
21. rxn23150 | 5-hydroxy-3-[(3aS,4S,5R,7aS)-7a-methyl-1,5-dioxo-octahydro-1H-inden-4-yl]propanoyl-CoA 5-dehydrogenase | NADP + 5-hydroxy-3-[(3aS,4S,5R,7aS)-7a-methyl-1,5-dioxo-octahydro-1H-inden-4-yl]propanoyl-CoA <=> NADPH + H+ + 3-[(3aS,4S,7aS)-7a-methyl-1,5-dioxo-octahydro-1H-inden-4-yl]propanoyl-CoA | EC 1.1.1.145; dG'0 2.2 +/- 0.4 kcal/mol (eQuilibrator)
22. rxn23149 | 3-[(3aS,4S,7aS)-7a-methyl-1,5-dioxo-octahydro-1H-inden-4-yl]propanoyl-CoA ligase | ATP + CoA + 3-[(3aS,4S,7aS)-7a-Methyl-1,5-dioxo-octahydro-1H-inden-4-yl]propanoate <=> PPi + AMP + 3-[(3aS,4S,7aS)-7a-methyl-1,5-dioxo-octahydro-1H-inden-4-yl]propanoyl-CoA | EC 6.2.1.3, 6.2.1.41; dG'0 -3.2 +/- 1.6 kcal/mol (dGPredictor)
23. rxn23151 | 5-hydroxy-3-[(3aS,4S,5R,7aS)-7a-methyl-1,5-dioxo-octahydro-1H-inden-4-yl]propanoyl-CoA dehydrogenase | Acceptor + 5-hydroxy-3-[(3aS,4S,5R,7aS)-7a-methyl-1,5-dioxo-octahydro-1H-inden-4-yl]propanoyl-CoA <=> (2E)-3-[(3aS,4S,5R,7aS)-5-hydroxy-7a-methyl-1-oxo-octahydro-1H-inden-4-yl]prop-2-enoyl-CoA + Donor-H2 | EC 1.3.99.-
24. rxn23152 | (2E)-3-[(3aS,4S,5R,7aS)-5-hydroxy-7a-methyl-1-oxo-octahydro-1H-inden-4-yl]prop-2-enoate hydratase | 3-[(3aS,4S,5R,7aS)-5-hydroxy-7a-methyl-1-oxo-octahydro-1H-inden-4-yl]-3-hydroxypropanoyl-CoA <=> H2O + (2E)-3-[(3aS,4S,5R,7aS)-5-hydroxy-7a-methyl-1-oxo-octahydro-1H-inden-4-yl]prop-2-enoyl-CoA | EC 4.2.1.-; dG'0 0.6 +/- 0.4 kcal/mol (eQuilibrator)
25. rxn23153 | 3-[(3aS,4S,5R,7aS)-5-hydroxy-7a-methyl-1-oxo-octahydro-1H-inden-4-yl]-3-hydroxypropanoate dehydrogenase | NAD + 3-[(3aS,4S,5R,7aS)-5-hydroxy-7a-methyl-1-oxo-octahydro-1H-inden-4-yl]-3-hydroxypropanoyl-CoA <=> NADH + H+ + 3-[(3aS,4S,5R,7aS)-5-hydroxy-7a-methyl-1-oxo-octahydro-1H-inden-4-yl]-3-oxopropanoyl-CoA | EC 1.1.1.35; dG'0 6.4 +/- 0.3 kcal/mol (eQuilibrator)
26. rxn23154 | 3-[(3aS,4S,5R,7aS)-5-hydroxy-7a-methyl-1-oxo-octahydro-1H-inden-4-yl]-3-oxopropanoyl-CoA hydrolase | H2O + 3-[(3aS,4S,5R,7aS)-5-hydroxy-7a-methyl-1-oxo-octahydro-1H-inden-4-yl]-3-oxopropanoyl-CoA => Acetyl-CoA + H+ + 3-[(3aS,4S,5R,7aS)-5-hydroxy-7a-methyl-1-oxo-octahydro-1H-indene-4-carboxylate | EC 3.1.2.-; dG'0 -14.4 +/- 0.5 kcal/mol (eQuilibrator)
27. rxn45558 | unnamed reaction | Acetyl-CoA + 7-carboxy-4-methyl-5-oxoheptanoyl-CoA <=> CoA + 9-carboxy-6-methyl-3,7-dioxononanoyl-CoA | dG'0 7.4 +/- 0.4 kcal/mol (eQuilibrator)
28. rxn44501 | unnamed reaction | 9-carboxy-6-methyl-3,7-dioxononanoyl-CoA => H2O + (3R)-2-(2-carboxyethyl)-3-methyl-6-oxocyclohex-1-ene-1-carboxyl-CoA
29. rxn45668 | unnamed reaction | NAD + 3-[(3aS,4S,5R,7aS)-5-hydroxy-7a-methyl-1-oxo-octahydro-1H-indene-4-carboxyl-CoA <=> NADH + H+ + (5R,7aS)-5-hydroxy-7a-methyl-1-oxo-3,5,6,7-tetrahydro-2H-indene-4-carboxyl-CoA
30. rxn44419 | unnamed reaction | NAD + (5R,7aS)-5-hydroxy-7a-methyl-1-oxo-3,5,6,7-tetrahydro-2H-indene-4-carboxyl-CoA <=> NADH + H+ + (5R,7aS)-7a-methyl-1,5-dioxo-3,5,6,7-tetrahydro-2H-indene-4-carboxyl-CoA | dG'0 2.2 +/- 0.4 kcal/mol (eQuilibrator)
31. rxn42102 | unnamed reaction | H2O + (5R,7aS)-7a-methyl-1,5-dioxo-3,5,6,7-tetrahydro-2H-indene-4-carboxyl-CoA <=> H+ + (3R)-2-(2-carboxyethyl)-3-methyl-6-oxocyclohex-1-ene-1-carboxyl-CoA
32. rxn47332 | unnamed reaction | ETF-Oxidized + 7-carboxy-4-methyl-5-oxoheptanoyl-CoA <=> ETF-Reduced + (2E)-7-carboxy-4-methyl-5-oxohept-2-enoyl-CoA
33. rxn40921 | unnamed reaction | H2O + (2E)-7-carboxy-4-methyl-5-oxohept-2-enoyl-CoA <=> (3R)-7-carboxy-3-hydroxy-4-methyl-5-oxoheptanoyl-CoA | dG'0 -0.6 +/- 0.4 kcal/mol (eQuilibrator)
34. rxn44693 | unnamed reaction | O2 + 2 H+ + Androsta-1,4-diene-3,17-dione + 2 Reduced-ferredoxins <=> H2O + 9alpha-Hydroxyandrosta-1,4-diene-3,17-dione + 2 Oxidized-ferredoxins
35. rxn48156 | unnamed reaction | Acetyl-CoA + 3-[(3aS,4S,5R,7aS)-5-hydroxy-7a-methyl-1-oxo-octahydro-1H-indene-4-carboxyl-CoA <=> CoA + 3-[(3aS,4S,5R,7aS)-5-hydroxy-7a-methyl-1-oxo-octahydro-1H-inden-4-yl]-3-oxopropanoyl-CoA | dG'0 7.4 +/- 0.4 kcal/mol (eQuilibrator)

The MetaCyc pathway above is superpathway of testosterone and androsterone degradation.
Classes: Steroid Degradation; Fatty Acid and Lipid Degradation; Degradation/Utilization/Assimilation
Contains: androstenedione degradation; testosterone and androsterone degradation to androstendione